Pathway figure: Advances in the research of the mechanism of secondary resistance to imatinib in gastrointestinal stromal tumors
Paper: Advances in the research of the mechanism of secondary resistance to imatinib in gastrointestinal stromal tumors. Xiangchen Hu, et al. Front Oncol. 2022;12:933248. PMC9485670, F1

Caption: Abnormal energy metabolism and resistance to imatinib. (A) OXPHOS protein expression is increased in IM-resistant GIST cells, and IM specifically increases the expression of complex II (SDHB) protein by downregulating miR-483-3p. (B) GLUT-1 and glycolytic pathway components increase in IM-resistant GIST cells. (C) The HIF-1α–PGD–PPP axis and IM-induced ROS stimulate GIST cells from the G1 phase to the S phase, leading to drug resistance.
